Reaction: bixin dialdehyde (MNXM10828) + NADP(+) (MNXM5) + H2O (WATER) = cerebronic acid (MNXM46138) + NADPH (MNXM738702)
Not balanced or not checked.

The same reaction in each source database:
- ModelSEED: H2O + NADP + 18 H+ + bixin aldehyde = NADPH + 2-Hydroxytetracosanoic acid

Names: aldehyde dehydrogenase [NAD(P)+]; ALDEHYDE-DEHYDROGENASE-NADORNOP+-RXN.c.metaexp.CPD-7968_CPD-8472_NADP_NADPH; ALDH; aldehyde:NAD(P)+ oxidoreductase; aldehyde dehydrogenase [NAD(P)(+)]
EC numbers: 1.2.1.5 (aldehyde dehydrogenase [NAD(P)(+)])
Source identifiers: ModelSEED rxn36562
MetaNetX MNXR181873
